Pathway figure: Escherichia coli mcc gene cluster and biosynthesis of microcin C
Paper: Reiterative Synthesis by the Ribosome and Recognition of the N-Terminal Formyl Group by Biosynthetic Machinery Contribute to Evolutionary Conservation of the Length of Antibiotic Microcin C Peptide Precursor. Inna Zukher, et al. mBio. 2019 Mar-Apr;10(2):e00768-19. PMC6495379, F1
Automatic matches of the figure's words to Homo sapiens gene names (unchecked): MCCC1, MCCC2, OMA1, ATP8A2, PITX1, RUNX2

Caption: Escherichia coli mcc gene cluster and biosynthesis of microcin C. (A) The E. coli mcc biosynthetic gene cluster is schematically shown. Genes are shown by colored arrows and the functions of gene products are indicated below. Thin arrows indicate promoters from which transcription of mcc genes is initiated. A transcription terminator located between the mccA and mccB genes is shown as a hairpin. (B) The steps of the McC biosynthesis pathway and enzymes involved are presented. For the peptide part, the first 6 amino acids are shown as circles with their identity indicated in a single-letter amino acid code. The last amino acid is shown as a skeletal formula. The N-terminal methionine residue of mature McC is formylated.
